Ortholog: LIM domain transcription factor LMO4
KEGG ortholog K24099
Symbol: LMO4

[Functional classification]
KEGG Orthology (KO) > Brite Hierarchies > Protein families: signaling and cellular processes > Domain-containing proteins not elsewhere classified
Domain-containing proteins not elsewhere classified > LIM domain-containing proteins > Nuclear LMO family proteins

[Genes in model organisms]
Homo sapiens (human): LMO4
Mus musculus (house mouse): Lmo4
Drosophila melanogaster (fruit fly): CG5708
Rattus norvegicus (rat): Lmo4
Danio rerio (zebrafish): lmo4lb, lmo4la, lmo4b

[References]
Racevskis J et al. Molecular cloning of LMO41, a new human LIM domain gene. Biochim Biophys Acta 1445:148-53 (1999) doi:10.1016/s0167-4781(99)00037-8
